Organism: Thermobifida fusca (strain YX)

Sub-pathway: 1-deoxy-D-xylulose 5-phosphate from D-glyceraldehyde 3-phosphate and pyruvate
Step 1 of 1: 1-deoxy-D-xylulose-5-phosphate synthase, gene dxs (Tfu_1917), UniProt Q47NL9, EC 2.2.1.7
  D-glyceraldehyde 3-phosphate + pyruvate + H(+) = 1-deoxy-D-xylulose 5-phosphate + CO2 [RHEA:12605]
  Cofactors: Mg(2+), thiamine diphosphate
  Evidence for the pathway: by sequence model

Pathway: 1-deoxy-D-xylulose 5-phosphate biosynthesis (metabolic intermediate biosynthesis) in Thermobifida fusca (strain YX).
